Biotin biosynthesis in Clostridium acetobutylicum (strain ATCC 824 / DSM 792 / JCM 1419 / IAM 19013 / LMG 5710 / NBRC 13948 / NRRL B-527 / VKM B-1787 / 2291 / W)

Class: Cofactor biosynthesis

Sub-pathway: biotin from 7,8-diaminononanoate
Step 1 of 2: ATP-dependent dethiobiotin synthetase BioD, gene bioD (CA_C1361), UniProt Q97JC5, EC 6.3.3.3
  (7R,8S)-7,8-diammoniononanoate + CO2 + ATP = (4R,5S)-dethiobiotin + ADP + phosphate + 3 H(+) [RHEA:15805]
  Cofactors: Mg(2+)
  Location: Cytoplasm
  Evidence for the pathway: by sequence model
Step 2 of 2: Biotin synthase, gene bioB (CA_C0210), UniProt Q97MI6, EC 2.8.1.6
  (4R,5S)-dethiobiotin + (sulfur carrier)-SH + 2 reduced [2Fe-2S]-[ferredoxin] + 2 S-adenosyl-L-methionine = (sulfur carrier)-H + biotin + 2 5'-deoxyadenosine + 2 L-methionine + 2 oxidized [2Fe-2S]-[ferredoxin] [RHEA:22060]
  Cofactors: [4Fe-4S] cluster, [2Fe-2S] cluster
  Evidence for the pathway: by sequence model
